Candidate Homo sapiens genes, from OCR of the figure and alias matching: NDUFAB1

Caption: Most of these reactions are catalyzed by orthologues of the E. coli Lpx enzymes. However, GnnA and GnnB act at the beginning of the pathway to make the unique sugar nucleotide, UDP-GlcNAc3N, whereas the methyltransferase and the 4′-phosphatase function in the later stages. GlcN3N, 2,3-diamino-2,3-dideoxy-D-glucopyranose.
Paper: A Leptospira interrogans Enzyme with Similarity to Yeast Ste14p That Methylates the 1-Phosphate Group of Lipid A. Middleton Boon Hinckley, et al. J Biol Chem. ;280(34):30214-30224. PMC2655238, F2
Pathway figure: A Leptospira interrogans Enzyme with Similarity to Yeast Ste14p That Methylates the 1-Phosphate Group of Lipid A
